Tbxas1 (MGI:MGI:98497)
GO-CAM causal activity model. Organism: Mus musculus.

Annotated activities:
- Tbxas1 has thromboxane-A synthase activity [mutant phenotype: PMID 7688225]